2,4-Dichlorobenzoate degradation pathway (EAWAG Biocatalysis/Biodegradation Database)

This pathway was started by Yoav Dori and completed by Dong Jun Oh and Stephen Stephens, University of Minnesota.
2,4-Dichlorobenzoate is a key intermediate in the aerobic biodegradation of some of the 209 polychlorinated biphenyl (PCB) congeners. These are important environmental pollutants relatively resistance to biodegradation. This pathway includes 4-chlorobenzoate, an intermediate for preparation of dyes, fungicides, pharmaceuticals and other organic chemicals; and a preservative for adhesives and paints.
Organisms known to start this pathway: Achromobacter xylosoxidans subsp. denitrificans NTB-1; Alcaligenes sp. AL3007; Arthrobacter sp. 4-CB1; Arthrobacter sp. SU; Clavibacter michiganense subsp. sepedonicum KZ-4; Pseudomonas sp. CBS3.

Reactions in order from the starting compound:
1. 2,4-Dichlorobenzoate + ATP + CoASH => 2,4-Dichlorobenzoyl-CoA (CC(C)(COP(O)(=O)OP(O)(=O)OC[C@H]1O[C@H]([C@H](O)[C@@H]1OP(O)(O)=O)n1cnc2c(N)ncnc12)[C@@H](O)C(=O)NCCC(=O)NCCSC(=O)c1ccc(Cl)cc1Cl) + AMP + PPi; catalysed by 2,4-dichlorobenzoate-CoA ligase (EC 6.2.1.-); reference: Romanov V, Hausinger RP. J Bacteriol (1996) 178(9): 2656-61.
2. 4-Chlorobenzoate ([O-]C(=O)c1ccc(Cl)cc1) + ATP + CoASH => 4-Chlorobenzoyl-CoA (CC(C)(COP(O)(=O)OP(O)(=O)OCC1OC(C(O)C1OP(O)(O)=O)n1cnc2c(N)ncnc12)C(O)C(=O)NCCC(=O)NCCSC(=O)c1ccc(Cl)cc1) + AMP + PPi; catalysed by 4-chlorobenzoate-CoA ligase (EC 6.2.1.33); reference: Scholten JD, Chang KH, Babbitt PC, Charest H, Sylvestre M, Dunaway-Mariano D. Science (1991) 253(5016): 182-5.
3. 2,4-Dichlorobenzoyl-CoA (CC(C)(COP(O)(=O)OP(O)(=O)OC[C@H]1O[C@H]([C@H](O)[C@@H]1OP(O)(O)=O)n1cnc2c(N)ncnc12)[C@@H](O)C(=O)NCCC(=O)NCCSC(=O)c1ccc(Cl)cc1Cl) + NADPH => 4-Chlorobenzoyl-CoA (CC(C)(COP(O)(=O)OP(O)(=O)OCC1OC(C(O)C1OP(O)(O)=O)n1cnc2c(N)ncnc12)C(O)C(=O)NCCC(=O)NCCSC(=O)c1ccc(Cl)cc1) + NADP+ + Cl-; catalysed by 2,4-dichlorobenzoyl-CoA reductase (EC 1.3.1.63); rule bt0029: organoHalide to RH; reference: Romanov V, Hausinger RP. J Bacteriol (1996) 178(9): 2656-61.
4. 4-Chlorobenzoyl-CoA (CC(C)(COP(O)(=O)OP(O)(=O)OCC1OC(C(O)C1OP(O)(O)=O)n1cnc2c(N)ncnc12)C(O)C(=O)NCCC(=O)NCCSC(=O)c1ccc(Cl)cc1) + H2O => 4-Hydroxybenzoyl-CoA (CC(C)(COP(O)(=O)OP(O)(=O)OC[C@H]1O[C@H]([C@H](O)[C@@H]1OP(O)(O)=O)n1cnc2c(N)ncnc12)[C@@H](O)C(=O)NCCC(=O)NCCSC(=O)c1ccc(O)cc1) + HCl; catalysed by 4-chlorobenzoyl-CoA dehalogenase (EC 3.8.1.7); rule bt0359: 4-Halobenzoate derivative to 4-Hydroxybenzoate derivative; reference: Scholten JD, Chang KH, Babbitt PC, Charest H, Sylvestre M, Dunaway-Mariano D. Science (1991) 253(5016): 182-5.
5. 4-Hydroxybenzoyl-CoA (CC(C)(COP(O)(=O)OP(O)(=O)OC[C@H]1O[C@H]([C@H](O)[C@@H]1OP(O)(O)=O)n1cnc2c(N)ncnc12)[C@@H](O)C(=O)NCCC(=O)NCCSC(=O)c1ccc(O)cc1) + OH- => 4-Hydroxybenzoate (Oc1ccc(cc1)C([O-])=O) + CoASH; catalysed by 4-hydroxybenzoyl-CoA thioesterase (EC 3.1.2.23); reference: Chang KH, Liang PH, Beck W, Scholten JD, Dunaway-Mariano D. Biochemistry (1992) 31(24): 5605-10.

Text map:
                  2,4-Dichlorobenzoate
             Achromobacter xylosoxidans              from the
              subsp. denitrificans NTB-1          4-Chlorobiphenyl
               Clavibacter michiganense                Pathway
                subsp. sepedonicum KZ-4                  |
                           |                             |
                           | 2,4-dichloro-               |
                           | benzoate                    |
                           | CoA ligase                  v                   from the
                           |                     4-Chlorobenzoate  <------ DDT Pathway
                           |                   Pseudomonas sp. CBS3
                           v                  Alcaligenes sp. AL3007
                2,4-Dichlorobenzoyl-CoA     Arthrobacter sp. 4-CB1, SU
                           |                             |
                           |                             | 4-chloro-
                           | 2,4-dichloro-               | benzoate
                           | benzoyl-CoA                 | CoA ligase
                           | reductase                   |
                           |                             |
                           |  +--------------------------+
                           v  v
                  4-Chlorobenzoyl-CoA
                           |
                           |
                           | 4-chlorobenzoyl-CoA
                           | dehalogenase
                           |
                           |
                           v
                     4-Hydroxy-
                     benzoyl-CoA
                           |
                           | 4-hydroxy-
                           | benzoyl-CoA
                           | thio-
                           | esterase
                           |
                           v
                   4-Hydroxybenzoate
                           |
                           |
                           |
                           |
                           v
                        to the
                    Vanillin Pathway